Ubiquinone biosynthesis in Xanthomonas oryzae pv. oryzae (strain PXO99A)

Class: Cofactor biosynthesis

Member: 3-demethoxyubiquinol 3-hydroxylase, gene coq7 (PXO_04009), UniProt B2SL08, EC 1.14.99.60
  a 5-methoxy-2-methyl-3-(all-trans-polyprenyl)benzene-1,4-diol + AH2 + O2 = a 3-demethylubiquinol + A + H2O [RHEA:50908]
  Cofactors: Fe cation
  Location: Cell membrane; Peripheral membrane protein
  Function: Catalyzes the hydroxylation of 2-nonaprenyl-3-methyl-6-methoxy-1,4-benzoquinol during ubiquinone biosynthesis.
  Evidence for the pathway: by sequence model
Member: 4-hydroxybenzoate octaprenyltransferase, gene ubiA (PXO_02871), UniProt B2SS70, EC 2.5.1.39
  all-trans-octaprenyl diphosphate + 4-hydroxybenzoate = 4-hydroxy-3-(all-trans-octaprenyl)benzoate + diphosphate [RHEA:27782]
  Cofactors: Mg(2+)
  Location: Cell inner membrane; Multi-pass membrane protein
  Evidence for the pathway: by sequence model
Member: Ubiquinone biosynthesis O-methyltransferase, gene ubiG (PXO_00379), UniProt B2SHS9, EC 2.1.1.222, 2.1.1.64
  a 3-demethylubiquinol + S-adenosyl-L-methionine = a ubiquinol + S-adenosyl-L-homocysteine + H(+) [RHEA:44380]
  a 3-(all-trans-polyprenyl)benzene-1,2-diol + S-adenosyl-L-methionine = a 2-methoxy-6-(all-trans-polyprenyl)phenol + S-adenosyl-L-homocysteine + H(+) [RHEA:31411]
  Function: O-methyltransferase that catalyzes the 2 O-methylation steps in the ubiquinone biosynthetic pathway.
  Evidence for the pathway: by sequence model
Regulator: Probable protein kinase UbiB, gene ubiB (PXO_02769), UniProt B2ST34, EC 2.7.-.-
  Location: Cell inner membrane; Multi-pass membrane protein
  Function: Is probably a protein kinase regulator of UbiI activity which is involved in aerobic coenzyme Q (ubiquinone) biosynthesis.
